MAP3K12 (mitogen-activated protein kinase kinase kinase 12)
Homo sapiens, iPTMnet

Substrates (phosphorylation sites) (1):
- MYL12B (myosin light chain 12B): T19 (SIGNOR); PMID 11781833
